CPD-17917 (cpd36919) in ModelSEED biochemistry

formula C23H42N3O10PRS, charge -2; SMILES *[NH2+][C@@H](COP(=O)([O-])OCC(C)(C)[C@@H](O)C(=O)NCCC(=O)NCCSC(=O)[C@H](C(C)C)N(C)C(=O)[C@H](O)C(C)CC)C(*)=O

Synonyms: an R-2-hydroxy-3-methylpentanoyl-methylvalyl-[acp]; an R-Hmp-MeVal-ACP; an R-Hmp-MeVal-[acp]

MetaCyc CPD-17917

Formed in:
- ATP + S-Adenosyl-L-methionine + L-Valine + CPD-17916 <=> PPi + AMP + S-Adenosyl-homocysteine + 2 H+ + CPD-17917 (rxn47663)
Consumed in:
- ATP + L-Phenylalanine + CPD-17917 <=> PPi + AMP + H+ + CPD-17918 (rxn44746)